Organism: Homo sapiens

Receptors in cell-cell communication lists:
1. PTPRG (Receptor-type tyrosine-protein phosphatase gamma): listed by Cellinker (via LIANA), ConnectomeDB2025, NicheNet v2; inferred from the human pair; PMID 20133774
2. CHL1 (Neural cell adhesion molecule L1-like protein): listed by Cellinker (via LIANA), NicheNet v2
3. FAM187A (Ig-like V-type domain-containing protein FAM187A): listed by Cellinker (via LIANA), NicheNet v2
4. SLAMF1 (Signaling lymphocytic activation molecule): listed by Cellinker (via LIANA), NicheNet v2
5. SPACA6 (Sperm acrosome membrane-associated protein 6): listed by Cellinker (via LIANA), NicheNet v2
6. TMEM81 (Transmembrane protein 81): listed by Cellinker (via LIANA), NicheNet v2
7. IL1RAPL1 (Interleukin-1 receptor accessory protein-like 1): listed by NicheNet v2
8. IL1RAPL2 (X-linked interleukin-1 receptor accessory protein-like 2): listed by NicheNet v2

Ligand: CNTN5
Protein name: Contactin-5